NADPH dehydrogenase (EC 1.6.99.1): catalytic mechanism

NADPH dehydrogenase, or old yellow enzyme (OYE), isolated from Candida albicans, is a NADPH oxidoreductase. Its FMN cofactor (in plants the cofactor is FAD) is reduced by NADPH, and in turn goes on to reduce the substrate. The exact physiological substrate(s) of OYE are yet to be confirmed, though it is known to act on molecular oxygen, alpha,beta-unsaturated ketones and aldehydes, and quinones. OYE is thought to be involved in general detoxification within the cell.
Reference protein: NADPH dehydrogenase 1, OYE1 (Q02899) of Saccharomyces pastorianus (Lager yeast) (Saccharomyces cerevisiae x Saccharomyces eubayanus)
Reaction: hydron (CHEBI:15378) + NADPH(4-) (CHEBI:57783) + cyclohex-2-enone (CHEBI:15977) => cyclohexanone (CHEBI:17854) + NADP(3-) (CHEBI:58349)

Catalytic residues:
- Asn252 (Asn251 in PDB 1oya chain A, CATH 3.20.20.70): hydrogen bond donor, increase acidity
- His192 (His191 in PDB 1oya chain A, CATH 3.20.20.70): electrostatic stabiliser, hydrogen bond donor
- Asn195 (Asn194 in PDB 1oya chain A, CATH 3.20.20.70): electrostatic stabiliser, hydrogen bond donor
- Thr38 (Thr37 in PDB 1oya chain A, CATH 3.20.20.70): electrostatic stabiliser, hydrogen bond donor
- Tyr197 (Tyr196 in PDB 1oya chain A, CATH 3.20.20.70): electrostatic stabiliser, hydrogen bond acceptor, hydrogen bond donor, proton acceptor, proton donor

Mechanism proposal 1 (rating 3 of 3): This mechanism describes the reduction of an alpha,beta-unsaturated ketone. NADPH transfers a hydride from C4 to the si face of the N5 position of FMN, reducing it and causing a negative charge to build up on N1. Reduced FMN then transfers a hydride from the N5 position to the beta-carbon of the substrate, forming an enolate intermediate that is stabilised by His191, Arg194 and Tyr196. The carbonyl reforms and the alpha-carbon is protonated by Tyr196 to form the saturated carbonyl product.
Step 1. NADPH reduces the FMN cofactor. NADPH transfers a hydride from the C4 atom to the si face of the N5 position of FMN [PMID:9830020].
Step 2. The anionic FMN intermediate acts as a hydride donor to the a-b unsaturated substrate. Tyr196 acts as the proton donor in the trans reduction of the substrate double bond. The exact physiological substrate(s) of NADPH dehydrogenase are yet to be confirmed, though it is known to act on molecular oxygen, alpha,beta-unsaturated ketones, aldehydes, and quinones. Reduction across a double bond occurs in a stereospecific trans mechanism [PMID:11668181, PMID:9830020].
Step 3. The Tyr196A is reprotonated by a solvent molecule.
Chemical components: native state of cofactor regenerated, overall product formed, native state of enzyme regenerated, hydride transfer, proton transfer, cofactor used, overall reactant used, intermediate formation, rate-determining step
References: The Role of Glutamine 114 in Old Yellow Enzyme (PMID:11668181); On the Active Site of Old Yellow Enzyme. ROLE OF HISTIDINE 191 AND ASPARAGINE 194 (PMID:9830019); Old yellow enzyme at 2 A resolution: overall structure, ligand binding, and comparison with related flavoproteins. (PMID:7881908); The role of threonine 37 in flavin reactivity of the old yellow enzyme (PMID:10097075); The Oxidative Half-reaction of Old Yellow Enzyme. THE ROLE OF TYROSINE 196 (PMID:9830020)
